Reaction: aldehydo-D-arabinose = alpha-D-ribulose
Mass and charge balanced.
Compounds:
- aldehydo-D-arabinose (MNXM1369503; chebi:46983), C5H10O5, charge 0, SMILES O=C[C@@H](O)[C@H](O)[C@H](O)CO
- alpha-D-ribulose (MNXM1371691; chebi:28552), C5H10O5, charge 0, SMILES OC[C@]1(O)OC[C@@H](O)[C@H]1O

The same reaction in each source database:
- ModelSEED: D-ARABINOSE = D-Ribulose

Names: D-arabinose ketol-isomerase; D-arabinose aldose-ketose-isomerase; D-arabinose isomerase; D-arabinose(L-fucose) isomerase; DARABISOM-RXN.c; L-fucose isomerase; arabinose isomerase
EC numbers: 5.3.1.3 (D-arabinose isomerase)
Source identifiers: ModelSEED rxn19444
MetaNetX MNXR175395
